reductive TCA cycle I

Organisms with evidence: Aquifex pyrophilus, Candidatus Arcobacter sulfidicus, Chlorobaculum tepidum, Chlorobaculum thiosulfatiphilum, Chlorobium limicola, Desulfobacter hydrogenophilus, Pyrobaculum islandicum, Pyrobaculum neutrophilum, Sulfurimonas denitrificans, Thermoproteus tenax
Source: MetaCyc

Steps:
1. 2-oxoglutarate + CO2 + NADPH <=> D-threo-isocitrate + NADP+ (EC 1.1.1.42; ISOCITDEH-RXN)
   enzyme: NADP+-dependent isocitrate dehydrogenase [Arabidopsis thaliana], encoded by cICDH (At1g65930)
   enzyme: isocitrate dehydrogenase [Homo sapiens], encoded by IDH2 (P48735), IDH1 (O75874)
   enzyme: isocitrate dehydrogenase [Azotobacter vinelandii], encoded by icd (P16100)
   enzyme: isocitrate dehydrogenase [Haloarcula marismortui], encoded by icd (Q5UXA4)
   enzyme: isocitrate dehydrogenase [Helicobacter pylori], encoded by icd (B2ZP83)
   enzyme: isocitrate dehydrogenase [Escherichia coli], encoded by icd (b1136); cofactors: Mn2+; inhibited by 3-oxalomalate (competitive), oxaloacetate (competitive), glyoxylate (competitive), phenylglyoxal, phosphoenolpyruvate (allosteric); located in cytosol
   enzyme: NADP-dependent isocitrate dehydrogenase [Saccharomyces cerevisiae], encoded by IDP2 (YLR174W); inhibited by 2-oxoglutarate (competitive)
   enzyme: isocitrate dehydrogenase [Mycobacterium tuberculosis], encoded by icd1 (Rv3339c); cofactors: Zn2+, Mg2+
   enzyme: isocitrate dehydrogenase [Chlorobium limicola], encoded by idh (Q8L0X8); cofactors: NADPH; inhibited by oxaloacetate (competitive)
2. D-threo-isocitrate <=> cis-aconitate + H2O (EC 4.2.1.3; ACONITATEHYDR-RXN)
   enzyme: D-threo-isocitrate hydro-lyase (cis-aconitate-forming) [Mycobacterium tuberculosis], encoded by acn (Rv1475c)
   enzyme: D-threo-isocitrate hydro-lyase (cis-aconitate-forming) [Escherichia coli], encoded by acnA (b1276); cofactors: a [4Fe-4S] iron-sulfur cluster; located in cytosol
   enzyme: aconitate hydratase [Saccharomyces cerevisiae], encoded by ACO1 (YLR304C)
   enzyme: D-threo-isocitrate hydro-lyase [Escherichia coli], encoded by acnB (b0118); cofactors: a [4Fe-4S] iron-sulfur cluster; located in cytosol
   enzyme: aconitase [Arabidopsis thaliana], encoded by ACO1 (At4g35830)
   enzyme: aconitate hydratase [Homo sapiens], encoded by ACO1 (P21399); located in cytosol
   enzyme: D-threo-isocitrate hydro-lyase (cis-aconitate-forming), gene not recorded (protein aconitase)
   enzyme: aconitate hydratase [Homo sapiens], encoded by ACO2 (Q99798); located in mitochondrial lumen
3. cis-aconitate + H2O <=> citrate (EC 4.2.1.3; ACONITATEDEHYDR-RXN)
   enzyme: citrate dehydratase [Homo sapiens], encoded by ACO2 (Q99798); located in mitochondrial lumen
   enzyme: aconitase [Aspergillus terreus], encoded by Aco (O74699); located in mitochondrial lumen
   enzyme: aconitate hydratase [Salmonella enterica], encoded by acnB (STM0158), acnA (STM1712)
   enzyme: citrate hydro-lyase [Escherichia coli], encoded by acnB (b0118); cofactors: a [4Fe-4S] iron-sulfur cluster; located in cytosol
   enzyme: citrate hydro-lyase (cis-aconitate-forming), gene not recorded (protein aconitase)
   enzyme: Cytoplasmic aconitate hydratase [Homo sapiens], encoded by ACO1 (P21399); located in cytosol
   enzyme: aconitase [Arabidopsis thaliana], encoded by ACO1 (At4g35830)
   enzyme: citrate hydro-lyase (cis-aconitate-forming) [Mycobacterium tuberculosis], encoded by acn (Rv1475c)
   enzyme: aconitate hydratase [Saccharomyces cerevisiae], encoded by ACO1 (YLR304C)
   enzyme: citrate hydro-lyase (cis-aconitate-forming) [Escherichia coli], encoded by acnA (b1276); cofactors: a [4Fe-4S] iron-sulfur cluster; located in cytosol
4. citrate + coenzyme A + ATP => oxaloacetate + acetyl-CoA + phosphate + ADP (EC 2.3.3.8; ATP-CITRATE-PRO-S--LYASE-RXN)
   enzyme: ATP-citrate lyase [Chlorobium limicola], encoded by aclA (Q9AJC4) + aclB (Q9AQH6); cofactors: Mn2+, Mg2+; inhibited by ADP (competitive), oxaloacetate
   enzyme: ATP-citrate lyase [Arabidopsis thaliana], encoded by ACLA-1 (At1g10670) + ACLB-2 (At5g49460)
   enzyme: ATP-citrate synthase [Homo sapiens], encoded by ACLY (P53396); located in cytoplasm
5. acetyl-CoA + CO2 + 2 reduced ferredoxin [iron-sulfur] cluster + H+ <=> pyruvate + coenzyme A + 2 oxidized ferredoxin [iron-sulfur] cluster (EC 1.2.7.1; PYRUFLAVREDUCT-RXN)
   enzyme: pyruvate:ferredoxin oxidoreductase [Sulfolobus tokodaii], encoded by ST2300 (P72578); cofactors: a [4Fe-4S] iron-sulfur cluster, thiamine diphosphate, Mg2+
   enzyme: pyruvate synthase [Methanothermobacter thermautotrophicus], encoded by porA (MTH_1739) + porB (MTH_1738) + porC (MTH_1740) + porD (MTH_1740.1); cofactors: a [4Fe-4S] iron-sulfur cluster
   enzyme: pyruvate:ferredoxin oxidoreductase, gene not recorded; cofactors: thiamine diphosphate
   enzyme: pyruvate synthase, gene not recorded
   enzyme: pyruvate:ferredoxin oxidoreductase, gene not recorded (protein α subunit + β subunit); cofactors: a [4Fe-4S] iron-sulfur cluster, thiamine diphosphate; inhibited by coenzyme A (competitive)
   enzyme: pyruvate-ferredoxin oxidoreductase, gene not recorded
   enzyme: pyruvate:ferredoxin oxidoreductase [Thermotoga maritima], encoded by porA (TM_0017) + porB (TM_0018) + porC (TM_0015) + porD (TM_0016); cofactors: a [2Fe-2S] iron-sulfur cluster, a [4Fe-4S] iron-sulfur cluster, thiamine diphosphate; inhibited by nitrite
   enzyme: pyruvate:ferredoxin oxidoreductase [Trichomonas vaginalis], encoded by pfoA (Q27088); cofactors: a [4Fe-4S] iron-sulfur cluster, thiamine diphosphate; inhibited by acetyl-CoA (competitive)
   enzyme: pyruvate synthase [Clostridium acetobutylicum], encoded by pfoA (Q97GY6); cofactors: thiamine diphosphate; inhibited by coenzyme A
   enzyme: pyruvate-ferredoxin oxidoreductase, gene not recorded (protein pyruvate-ferredoxin oxidoreductase subunit); cofactors: thiamine, an iron-sulfur cluster
   enzyme: pyruvate:ferredoxin oxidoreductase [Hydrogenobacter thermophilus], encoded by porA (Q9LBF9) + porB (Q9LBF8) + porG (Q9LBF7) + porD (Q9LBG0)
   enzyme: pyruvate ferredoxin oxidoreductase, gene not recorded (protein pyruvate ferredoxin oxidoreductase α subunit + pyruvate ferredoxin oxidoreductase β subunit + pyruvate ferredoxin oxidoreductase δ subunit + pyruvate ferredoxin oxidoreductase γ subunit)
   enzyme: pyruvate:ferredoxin oxidoreductase, gene not recorded
   enzyme: pyruvate synthase [Pyrococcus furiosus], encoded by porG, porD, porB, porA
   enzyme: pyruvate synthase [Hydrogenobacter thermophilus], encoded by porE
   enzyme: pyruvate synthase [Methanococcus maripaludis], encoded by porD, porC, porB, porA
   enzyme: pyruvate synthase [Chlamydomonas reinhardtii], encoded by PFR1
6. pyruvate + hydrogencarbonate + ATP => H+ + oxaloacetate + ADP + phosphate (EC 6.4.1.1; PYRUVATE-CARBOXYLASE-RXN)
   enzyme: pyruvate carboxylase [Mycobacterium smegmatis], encoded by pyc (Q9F843); cofactors: biotin; activated by Mg2+ (allosteric), acetyl-CoA (allosteric), Co2+ (allosteric), Mn2+ (allosteric); inhibited by L-aspartate
   enzyme: pyruvate carboxylase [Methanothermobacter thermautotrophicus], encoded by pycA (MTH_1917) + pycB (MTH_1107); cofactors: biotin; activated by Mg2+ (allosteric); inhibited by 2-oxoglutarate, ADP
   enzyme: pyruvate carboxylase [Homo sapiens], encoded by PC (P11498); located in mitochondrial lumen, mitochondrion, cytoplasm
   enzyme: pyruvate carboxylase [Aspergillus terreus], encoded by pyc (O93918); cofactors: biotin
   enzyme: pyruvate carboxylase [Methanococcus maripaludis], encoded by picB (Q6M0D1) + picA (Q6M0D0)
7. oxaloacetate + NADH + H+ <=> (S)-malate + NAD+ (EC 1.1.1.37; MALATE-DEH-RXN)
   enzyme: malate dehydrogenase [Arabidopsis thaliana], encoded by AT5G09660 (At5g09660), AT1G53240 (At1g53240), AT2G22780 (At2g22780)
   enzyme: malate dehydrogenase (NAD-linked) [Methylobacterium extorquens], encoded by mdh (MexAM1_META1p1537)
   enzyme: malate dehydrogenase (NAD) [Arabidopsis thaliana], encoded by At3G47520 (At3g47520); located in chloroplast
   enzyme: malate dehydrogenase (NAD) [Medicago sativa], encoded by cMDH (O48905); located in cytosol
   enzyme: malate dehydrogenase [Sus scrofa], encoded by MDH1 (P11708)
   enzyme: malate dehydrogenase [Mytilus trossulus], encoded by cmdh (Q3S893)
   enzyme: malate dehydrogenase [Mycobacterium tuberculosis], encoded by mdh (Rv1240)
   enzyme: malate dehydrogenase [Homo sapiens], encoded by MDH1 (P40925)
   enzyme: malate dehydrogenase (NAD), gene not recorded
   enzyme: malate dehydrogenase [Triticum aestivum], encoded by cyMDH (A3KLL4); located in cytosol
   enzyme: malate dehydrogenase [Escherichia coli], encoded by mdh (b3236); located in membrane, cytosol
   enzyme: malate dehydrogenase, gene not recorded
   enzyme: malate dehydrogenase [Homo sapiens], encoded by MDH2 (P40926); located in mitochondrial lumen
   follows step 4
8. (S)-malate <=> fumarate + H2O (EC 4.2.1.2; FUMHYDR-RXN)
   enzyme: fumarase [Helicobacter pylori], encoded by fumC (HP_1325)
   enzyme: fumarase B [Escherichia coli], encoded by fumB (b4122); inhibited by superoxide
   enzyme: fumarase [Escherichia coli], encoded by fumD (b1675), fumE (b2929); located in cytosol
   enzyme: fumarase, gene not recorded
   enzyme: fumarase [Arabidopsis thaliana], encoded by FUM2 (At5g50950); located in cytosol
   enzyme: fumarase [Ascaris suum], encoded by AY296131 (Q7Z1D9); inhibited by NAD+ (competitive), meso-tartrate (competitive), ATP (competitive)
   enzyme: fumarate hydratase [Homo sapiens], encoded by FH (P07954)
   enzyme: fumarase C [Escherichia coli], encoded by fumC (b1611); inhibited by citrate (competitive), tungstate (competitive); located in cytosol
   enzyme: fumarate hydratase, gene not recorded
   enzyme: fumarase A [Escherichia coli], encoded by fumA (b1612); cofactors: a [4Fe-4S] iron-sulfur cluster; inhibited by superoxide, 2-hydroxy-3-nitropropionate, Ag+, Cd2+, Zn2+, Hg2+
   enzyme: fumarase [Mycobacterium tuberculosis], encoded by fumC (Rv1098c)
9. a menaquinol [out] + fumarate <=> a menaquinone [out] + succinate (EC 1.3.5.1; R601-RXN)
   enzyme: fumarate reductase [Escherichia coli], encoded by frdA (b4154) + frdB (b4153) + frdC (b4152) + frdD (b4151); cofactors: a [2Fe-2S] iron-sulfur cluster, a [3Fe-4S] iron-sulfur cluster, a [4Fe-4S] iron-sulfur cluster, FAD; inhibited by malonate (competitive), pentachlorophenol (competitive), a ubiquinol analogue (competitive), a 2-alkyl-dinitrophenol derivative (competitive), oxaloacetate, 2-n-heptyl-4-hydroxyquinoline-N-oxide (noncompetitive), a 2-alkyl-dinitrophenol derivative (noncompetitive); located in inner membrane (sensu Gram-negative Bacteria), cytosol
   enzyme: fumarate reductase [Helicobacter pylori], encoded by frdC (HP_0193) + frdA (HP_0192) + frdB (HP_0191)
10. succinate + coenzyme A + ATP <=> succinyl-CoA + ADP + phosphate (EC 6.2.1.5; SUCCCOASYN-RXN)
   enzyme: succinyl-CoA synthetase [Trypanosoma brucei], encoded by Tb927.3.2230 (Q582T6) + Tb10.6k15.3250 (Q38AM2)
   enzyme: succinyl-CoA ligase [Homo sapiens], encoded by SUCLA2 (Q9P2R7) + SUCLG1 (P53597)
   enzyme: succinate-CoA ligase, gene not recorded
   enzyme: succinyl-CoA synthetase, gene not recorded
   enzyme: succinyl-CoA synthetase [Trichomonas vaginalis], encoded by α-SCS2 (P53400) + β-SCS (Q03184); cofactors: Mg2+
   enzyme: succinyl-CoA synthetase [Escherichia coli], encoded by sucD (b0729) + sucC (b0728); cofactors: Mg2+; activated by ADP; located in cytosol
   enzyme: succinyl-CoA synthetase, gene not recorded; cofactors: Mg2+
   enzyme: succinyl-CoA synthetase (ADP-forming) [Advenella mimigardefordensis DPN7], encoded by sucD (B3TZD9) + sucC (B3TZD8); cofactors: Mn2+
   enzyme: Succinyl-CoA ligase [Mycobacterium tuberculosis], encoded by sucD (Rv0952) + sucC (Rv0951)
11. succinyl-CoA + CO2 + 2 reduced ferredoxin [iron-sulfur] cluster + H+ <=> 2-oxoglutarate + coenzyme A + 2 oxidized ferredoxin [iron-sulfur] cluster (EC 1.2.7.3; 2-OXOGLUTARATE-SYNTHASE-RXN)
   enzyme: 2-oxoglutarate:ferredoxin oxidoreductase [Sulfolobus tokodaii], encoded by ST2300 (P72578); cofactors: a [4Fe-4S] iron-sulfur cluster, thiamine diphosphate, Mg2+
   enzyme: 2-oxoglutarate:acceptor oxidoreductase [Helicobacter pylori], encoded by oorD (O25310) + oorA (O25311) + oorB (O25312) + oorC (O25313)
   enzyme: 2-oxoglutarate synthase [Methanococcus maripaludis], encoded by korD (Q6LWM2) + korG (Q6LXN4) + korB (Q6LXN3) + korA (Q6M1B3)
   enzyme: 2-oxoglutarate:ferredoxin oxidoreductase [Hydrogenobacter thermophilus], encoded by korA (Q9AJM0) + korB (Q9AJL9)
   enzyme: 2-oxoglutarate:ferredoxin oxidoreductase [Mycobacterium tuberculosis], encoded by korB (Rv2454c) + korA (Rv2455c); cofactors: thiamine diphosphate
   enzyme: 2-oxoglutarate:ferredoxin oxidoreductase, gene not recorded (protein α subunit + β subunit); cofactors: a [4Fe-4S] iron-sulfur cluster, thiamine diphosphate; inhibited by coenzyme A (competitive)

Genes (71): cICDH, IDH2, icd, IDH1, IDP2, icd1, idh, acn, acnA, ACO1, acnB, ACO2, Aco, aclA, aclB, ACLA-1, ACLB-2, ACLY, ST2300, porA, porB, porC, porD, pfoA, porG, porE, PFR1, pyc, pycA, pycB, PC, picB, picA, AT5G09660, mdh, At3G47520, cMDH, MDH1, cmdh, AT1G53240, cyMDH, AT2G22780, MDH2, fumC, fumB, fumD, FUM2, AY296131, FH, fumE, fumA, frdA, frdB, frdC, frdD, Tb927.3.2230, Tb10.6k15.3250, SUCLA2, SUCLG1, α-SCS2, β-SCS, sucD, sucC, oorD, oorA, oorB, oorC, korD, korG, korB, korA

Identifier: P23-PWY
Synonyms: reductive tricarboxylic acid cycle; reductive tricarboxylic acid pathway; reductive citric acid cycle; reverse citric acid cycle; carbon fixation; CO2 fixation; reductive carboxylic acid cycle
Pathway class: Reductive TCA Cycles
Linked pathways: phosphoenolpyruvate -> gluconeogenesis I; succinyl-CoA -> Heme -> BIOSYNTHESIS -> II; 2-oxoglutarate -> L-glutamate biosynthesis I; oxaloacetate -> aspartate superpathway; pyruvate -> superpathway of L-alanine biosynthesis; acetyl-CoA -> superpathway of fatty acid biosynthesis I (E. coli)
Expected taxonomic range: Chlamydomonas; Pseudomonadota; Archaea; Bacteroidetes/Chlorobi group; Aquificae
Key reactions: ATP-citrate lyase
References: PMID 11540925, 16668673, 12093901, 5219700, 12610721, 15838028, 11248686, 9084754, 2506014, 15028704, 15340153, 16269773, 16461683

Summary:
General Background

The reductive tricarboxylic acid (TCA) cycle is a carbon dioxide fixation pathway found in autotrophic eubacteria and archaea (there is also a report of the pathway also operating in a strain of the green algae Chlamydomonas reinhardtii [PMID 16668673]). It is considered to be a primordial pathway for production of starting organic molecules for biosynthesis of sugars, lipids, amino acids, pyrimidines and pyrroles [PMID 15340153, 9084754, 11540925].

Other pathways for carbon dioxide fixation include the Calvin-Benson-Bassham cycle, the reductive acetyl coenzyme A pathway, and the 3-hydroxypropanoate cycle.

The reductive TCA cycle is largely the oxidative, catabolic TCA cycle in reverse. Most of the enzymes of the TCA cycle work reversibly and could catalyze both directions. Only three counteracting enzyme pairs are thought to determine the oxidative or reductive direction of the cycle. These three enzymes are ATP-citrate lyase; 2-oxoglutarate synthase; and fumarate reductase (the names provided here are the names of the enzyme catalyzing the reductive direction) [PMID 15028704]. It should be noted that these enzymes may participate in other pathways (for example, 2-oxoglutarate synthase also participates in the oxidative TCA cycle found in Helicobacteraceae). Nonetheless, the presence of these enzyme activities in autotrophically grown bacteria and archaea is considered indicative of the presence of the reductive TCA cycle.

Activities of the key enzymes in the reductive TCA cycle have been demonstrated in the following autotrophic bacteria and archaea: the green sulfur bacterium Chlorobium limicola [PMID 11248686]; the δ proteobacterium Desulfobacter hydrogenophilus [Schauder87]; the α proteobacterium strain MC-1 [PMID 16461683]; the ε proteobacteria Sulfurimonas denitrificans and Candidatus Arcobacter sulfidicus [PMID 15838028]; seven other ε proteobacteria isolated from deep-sea hydrothermal environments [PMID 16269773]; the aquificales Hydrogenobacter thermophilus and Aquifex pyrophilus [Beh93, Shiba85]; and the Crenarchaeota Pyrobaculum neutrophilum [PMID 2506014] and Pyrobaculum islandicum [PMID 12610721].

In additon, the genes of the reductive TCA cycle have been demonstrated in Chlorobaculum tepidum TLS [PMID 12093901], and Thermoproteus tenax [PMID 15028704].

In a few cases, the presence of both the oxidative and reductive TCA cycles has been shown in the same organism, as in Thermoproteus tenax and Pyrobaculum islandicum [PMID 15028704, 12610721].

About This Pathway

The pathway described here was first discovered in the green sulfur bacterium Chlorobaculum thiosulfatiphilum [PMID 5219700]. The key step of converting citrate to oxaloacetate and acetyl-coA is catalyzed by the enzyme ATP-citrate lyase.

The basic cycle results in the fixation of two molecules of carbon dioxide and the production of one molecule of acetyl-CoA [PMID 15838028, 16269773, 15028704]. Another molecule of carbon dioxide can be fixed by the carboxylation of acetyl-coA to pyruvate [PMID 11248686]. Pyruvate can be converted to phosphoenolpyruvate, which can enter gluconeogenesis I [Beh93], or, as shown here, can alternatively assimilate a fourth carbon dioxide molecule by carboxylation to oxaloacetate. This carboxylation is catalyzed by phosphoenolpyruvate carboxylase [PMID 11248686, 9084754, 11540925, 5219700].
